Protein FixC (fixC, b0043, UniProt P68644)

Organism: Escherichia coli K-12 MG1655
General function: carnitine metabolic process
Specific function: Could be part of an electron transfer system required for anaerobic carnitine reduction.

Gene Ontology
Function: carnitine metabolic process; electron-transferring-flavoprotein dehydrogenase activity; flavin adenine dinucleotide binding; iron-sulfur cluster binding